Class: nuclear hormone receptor

Ligands:
- Endogenous: T4 (agonist, selective; pIC50 8.5; human; PMID 2158622)
- Endogenous: triiodothyronine (agonist, selective; pKd 10.1; human; PMID 12109914)
- Approved drug: dextrothyroxine (agonist; human; PMID 6777394)
- Approved drug: resmetirom (agonist, selective; pEC50 6.7; human; PMID 24712661)
- Approved drug: tiratricol (agonist, selective; pKd 10.7; human; PMID 2158622)
- KB-141 (agonist, selective; pIC50 9.0; human; PMID 12888625)
- VK2809 (agonist; pKi 8.5; human; PMID 18975928)
- compound 16g [PMID: 35507418] (agonist, selective; pEC50 7.7; human; PMID 35507418)
- rT3 (agonist, selective; pKd 7.3; human; PMID 2158622)
- sobetirome (agonist, selective; pKd 10.2; human; PMID 269396, 9653548)
- NH-3 (antagonist, selective; pKd 7.0; human; PMID 12109914)

Rank order of potency: triiodothyronine > T4 (Human)

Target: Thyroid hormone receptor-β
Family: 1A. Thyroid hormone receptors
Genes: human THRB; mouse Thrb; rat Thrb